Rho-Proteins and Downstream Pathways as Potential Targets in Sepsis and Septic Shock: What Have We Learned from Basic Research
Rho-Proteins and Downstream Pathways as Potential Targets in Sepsis and Septic Shock: What Have We Learned from Basic Research. Maria Luísa da Silveira Hahmeyer, et al. Cells. 2021 Aug;10(8):1844. PMC8391638, F2

The influence of Rho proteins on the endothelial function in sepsis-associated experimental models. Rho proteins have been involved in several physiological responses. In healthy endothelial cells (A), these responses include Rac1-mediated F-actin stabilization and the regulatory effect of the RhoA/ROCK pathway on the activity of enzymes such as the myosin light chain phosphatase (MLCP) and the endothelial nitric oxide synthase (eNOS). The balanced activity of Rho proteins contributes to the maintenance of the endothelial barrier function. Under experimental models of sepsis (B), systemic or locally produced mediators (i.e., ONNO, cytokines) reduce the activity of Rac1 (light gray arrow), contributing to F-actin destabilization, and the activity of the RhoA/ROCK pathway is increased (see the enhanced colors and ticker red arrows), resulting in reduced inhibition of MLCP and augmented levels of phosphorylated myosin (Myosin-P). This unbalanced Rho signaling contributes to exacerbating inflammatory responses, endothelial contraction, loss of junction proteins (i.e., VE-cadherin), endothelial barrier dysfunction, leukocyte infiltration, and vascular leakage, among others. The question mark coming from iNOS in panel B indicates that it remains unclear whether the high amounts of NO produced during septic insults significantly influence the activity of the RhoA/ROCK pathway in endothelial cells. PLC, phospholipase C; DAG, diacylglycerol; IP3, phosphatidylinositol 1,4,5-trisphosphate; MLCK, myosin light chain kinase; TNFR, tumor necrosis factor α receptor; TLR, Toll-like receptor 4; IL-1βR, interleukin 1β receptor.

Text mining of the figure suggests these Homo sapiens genes: RHOA, RHO, CDH5
Text mining of the figure suggests these Mus musculus genes: Rhoa, Rho, Cdh5, Rac1
